# MS8709
Type: synthetic organic

Targets:
- euchromatic histone lysine methyltransferase 1 [EHMT1] (inhibitor, inhibition; human; PMID 38464025)
- euchromatic histone lysine methyltransferase 2 [EHMT2] (inhibitor, inhibition; human; PMID 38464025)